Source: MiMeDB, the Microbial Metabolites Database

## Reactions (main precursor => main product)
L-Threonine => Hydrogen Ion; enzyme: FAD:protein FMN transferase; found in 14 microbes, among them Vibrio cholerae, Klebsiella pneumoniae, Treponema pallidum, Chlamydia trachomatis, Buchnera aphidicola, Escherichia coli, Salmonella enterica, Haemophilus influenzae, Rhodobacter capsulatus, Chlamydia muridarum, Chlamydia pneumoniae; source RHEA

Reaction type: Transfer of the FMN moiety of FAD